Reaction: (N(omega)-L-arginino)succinate(1-) (CHEBI:57472) => L-argininium(1+) (CHEBI:32682) + fumarate(2-) (CHEBI:29806)

Catalytic residues:
- Lys289 (Lys287 in PDB 1auw chain A, CATH 1.20.200.10): electrostatic stabiliser
- Glu296 (Glu294 in PDB 1auw chain A, CATH 1.20.200.10): activator, proton shuttle (general acid/base)
- His162 (His160 in PDB 1auw chain C, CATH 1.20.200.10): proton shuttle (general acid/base)
- Ser283 (Ser281 in PDB 1auw chain A, CATH 1.20.200.10): proton shuttle (general acid/base)

Mechanism proposal 1 (rating 3 of 3): The enzyme catalyses a beta-elimination reaction through a general acid/base mechanism. A histidine residue abstracts a proton from the substrate, forming a carbanion intermediate. Redistribution of negative charge into the carboxyl group generates the aci-carboxylate intermediate. The aci-acid or carbanion intermediates provide the driving force for the expulsion of the fumarate group. The general acid helps the final C-N bond cleavage by donating a proton to the substrate.
Step 1. 
References: (PMID:11698398); (PMID:9369472); (PMID:9657972); (PMID:10029536); (PMID:10029537)

The enzyme is argininosuccinate lyase (EC 4.3.2.1), M-CSA entry 408. Reference protein: ASL2 (P24058) of Anas platyrhynchos (Mallard) (Anas boschas).
Delta crystallin II, the principal crystallin in embryonic lens, is found only in birds and reptiles. This protein also functions (moonlights) as an enzymatically active argininosuccinate lyase (ASL). It catalyses the conversion of L-argininosuccinate to arginine and fumarate.
